Pathway: tRNA-queuosine biosynthesis
Organism: Pectobacterium carotovorum subsp. carotovorum (strain PC1)

Class: tRNA modification

Member: S-adenosylmethionine:tRNA ribosyltransferase-isomerase, gene queA (PC1_1018), UniProt C6DB25, EC 2.4.99.17
  7-aminomethyl-7-carbaguanosine(34) in tRNA + S-adenosyl-L-methionine = epoxyqueuosine(34) in tRNA + adenine + L-methionine + 2 H(+) [RHEA:32155]
  Location: Cytoplasm
  Evidence for the pathway: by sequence model
Member: NADPH-dependent 7-cyano-7-deazaguanine reductase, gene queF (PC1_0932), UniProt C6DAH4, EC 1.7.1.13
  7-aminomethyl-7-carbaguanine + 2 NADP(+) = 7-cyano-7-carbaguanine + 2 NADPH + 3 H(+) [RHEA:13409]
  Location: Cytoplasm
  Evidence for the pathway: by sequence model
Member: Queuine tRNA-ribosyltransferase, gene tgt (PC1_1019), UniProt C6DB26, EC 2.4.2.29
  7-aminomethyl-7-carbaguanine + guanosine(34) in tRNA = 7-aminomethyl-7-carbaguanosine(34) in tRNA + guanine [RHEA:24104]
  Cofactors: Zn(2+)
  Evidence for the pathway: by sequence model
